Mitoribosome-specific protein mS38 required for synthesis of cytochrome c oxidase subunits
Organism: Saccharomyces cerevisiae S288C
Type: Gene Ontology causal activity model
Gene products: COX1, COX2, COX3, QRI5

Activities:
1. structural constituent of ribosome, enabled by QRI5 [PMID 28154081]
   occurs in: mitochondrial small ribosomal subunit [PMID 28154081]
   part of: mitochondrial ribosome assembly (part of mitochondrial translational initiation (input COX1; input COX2; input COX3)) [PMID 30968120]